TESK subfamily
Class: enzyme

Members:
testis associated actin remodelling kinase 1: TESK1 (testis associated actin remodelling kinase 1)
testis associated actin remodelling kinase 2: TESK2 (testis associated actin remodelling kinase 2)